Enzyme: PR:Q39024
Species: Arabidopsis thaliana
Database: iPTMnet
Note: the organism is that of the substrates

Substrates (phosphorylation sites) (1):
- AT2G33550 (Homeodomain-like superfamily protein): T189 (PRO); PMID 25770109
